# telomere elongation protein
KEGG ortholog K11132
Symbol: EST1
EC: 2.7.7.-

## Functional classification
KEGG Orthology (KO) > Brite Hierarchies > Protein families: genetic information processing > DNA replication proteins
DNA replication proteins > Eukaryotic type > DNA Replication Termination Factors > Telomerase complex (fungi)

## Genes in model organisms
Saccharomyces cerevisiae (budding yeast): EBS1, EST1

## References
Zhou J et al. The Est1 subunit of yeast telomerase binds the Tlc1 telomerase RNA. Mol Cell Biol 20:1947-55 (2000) doi:10.1128/MCB.20.6.1947-1955.2000
Seto AG et al. A bulged stem tethers Est1p to telomerase RNA in budding yeast. Genes Dev 16:2800-12 (2002) doi:10.1101/gad.1029302
